Drug: Tetramethylthiuram disulfide and beta-ethoxyethyl methacryl resin
KEGG drug D08817
Also called: Nobecutane L (TN)

## Properties
Component: Tetramethylthiuram disulfide, Beta-ethoxyethyl methacryl resin

## Efficacy
Bactericidal dressing

## Cross-references
PubChem: 96025500
